Target: PPP1R3C
Organism: Homo sapiens
Identifier: Q9UQK1
Protein name: Protein phosphatase 1 regulatory subunit 3C

Regulation collected from pathway and interaction resources:
EPM2A (Laforin) activates PPP1R3C [HINT, Lit-BM-17, SIGNOR; PMID 14532330, 26493215, 30041081, 19171932]
EPM2A (Laforin, isoform 9) activates PPP1R3C [HINT, Lit-BM-17, SIGNOR; PMID 14532330, 26493215, 30041081, 19171932]
NHLRC1 (E3 ubiquitin-protein ligase NHLRC1) inhibits PPP1R3C [HINT, Lit-BM-17, SIGNOR; PMID 18029386, 18070875, 19171932]
PRKAA1 (5'-AMP-activated protein kinase catalytic subunit alpha-1) acts on PPP1R3C [PhosphoSite, iPTMnet; PMID 19171932]
PRKAA1+PRKAA2+PRKAB1+PRKAB2+PRKAG1+PRKAG2+PRKAG3 complex inhibits PPP1R3C [SIGNOR; PMID 19171932]
HIF1A (Hypoxia-inducible factor 1-alpha) induces transcription of PPP1R3C [DoRothEA-A, HTRIdb, PAZAR, TRRUST, DoRothEA confidence A; PMID 19828020, 20888814, 21447827]
AR (Androgen receptor) regulates transcription of PPP1R3C [HTRIdb; PMID 20610535]
EPAS1 (Endothelial PAS domain-containing protein 1) regulates transcription of PPP1R3C [HOCOMOCO, PAZAR, DoRothEA confidence C; PMID 20061373]
Phosphorylation at Ser33 by PRKAG2 [PhosphoSite, SIGNOR; PMID 19171932]; PRKAG1 [PhosphoSite, SIGNOR; PMID 19171932]; PRKAG3 [PhosphoSite, SIGNOR; PMID 19171932]; PRKAA1 [PhosphoSite, SIGNOR; PMID 19171932]; PRKAB1 [PhosphoSite, SIGNOR; PMID 19171932]; PRKAB2 [PhosphoSite, SIGNOR; PMID 19171932]; PRKAA2 [PhosphoSite, SIGNOR; PMID 19171932]
Phosphorylation at Ser293 by PRKAA1 [PhosphoSite]
Binding partners, no direction known: PPP1CA [HINT, HuRI, IntAct, Lit-BM-17; PMID 22321011, 28330616, 36261419, 32296183]; PPP1CB [HINT, HuRI, IntAct; PMID 28330616, 25416956, 32296183]; PPP1CC [HINT, HuRI, IntAct, Lit-BM-17; PMID 23080069, 28330616, 32296183]

Intercellular roles and location: intracellular